OptFlux repository model iMA871: Nicotinate and Nicotinamide biosynthesis
Organism: an organism that the file does not name
8 reactions and 7 genes.

1. L-aminoacid oxidase (582), EC 1.4.3.16
   L-Aspartate_C4H7NO4 + Oxygen_O2 -> Iminoaspartate_C4H5NO4 + Hydrogen peroxide_H2O2  (cytoplasm)

2. quinolinate synthetase, NadA (583)
   Iminoaspartate_C4H5NO4 + D-Glyceraldehyde 3-phosphate_C3H7O6P <-> 2 H2O_H2O + Orthophosphate_H3O4P + Quinolinate_C7H5NO4  (cytoplasm)

3. NAD synthetase (588), EC 6.3.5.1
   H2O_H2O + ATP_C10H16N5O13P3 + L-Glutamine_C5H10N2O3 + Deamido-NAD <-> AMP_C10H14N5O7P + L-Glutamate_C5H9NO4 + NAD(+)_C21H27N7O14P2 + Pyrophosphate_H4O7P2  (cytoplasm)
   Genes: g54326

4. NAD kinase (589), EC 2.7.1.23
   ATP_C10H16N5O13P3 + NAD(+)_C21H27N7O14P2 -> NADP(+)_C21H28N7O17P3 + ADP_C10H15N5O10P2  (cytoplasm)
   Genes: g191587 or g53896

5. nicotinamidase (585), EC 3.5.1.19
   Nicotinamide_C6H6N2O + H2O_H2O <-> Nicotinate_C6H5NO2 + NH3_H3N  (cytoplasm)
   Genes: g48305

6. Nicotinate phosphoribosyltransferase (586), EC 2.4.2.11
   5-Phospho-alpha-D-ribose 1-diphosphate_C5H13O14P3 + Nicotinate_C6H5NO2 -> Nicotinate D-ribonucleotide_C11H14NO9P + Pyrophosphate_H4O7P2  (cytoplasm)
   Genes: g50290

7. Nicotinamide-nucleotide adenylyltransferase (587), EC 2.7.7.1
   Nicotinate D-ribonucleotide_C11H14NO9P + ATP_C10H16N5O13P3 -> Pyrophosphate_H4O7P2 + Deamido-NAD  (cytoplasm)
   Genes: g178093

8. Nicotinate mononucleotide pyrophosphorylase (584), EC 2.4.2.19
   5-Phospho-alpha-D-ribose 1-diphosphate_C5H13O14P3 + Quinolinate_C7H5NO4 -> Nicotinate D-ribonucleotide_C11H14NO9P + Pyrophosphate_H4O7P2 + CO2_CO2  (cytoplasm)
   Genes: g56085